Text mining of the figure suggests these Homo sapiens genes: IGF1, MIR18B, MIR20B, MIR193A, MIR193B, MIR223, MIR34A, BAD, PPARA, RXRA, MIR1206

Caption: Examples of potential miRNA-mediated regulation of metabolic pathways in chickens. The predicted target genes of chicken miRNA with known involvement in metabolic processes were downloaded from the TargetScan database (www.targetscan.org; version 7.2) and subjected to ingenuity pathway analysis (IPA; Qiagen, Germantown, MD). Highlighted are 2 major metabolic pathways, (A) insulin-like growth factor 1 (IGF-1) signaling and (B) PPARα/RXRα activation, which are potentially regulated at all levels by chicken metabolic miRNA. Abbreviations: miRNA, microRNA; PPARα, peroxisome proliferator-activated receptor alpha; RXRα, retinoid X receptor alpha.
Paper: Centennial Review: Metabolic microRNA - shifting gears in the regulation of metabolic pathways in poultry. Julie A. Hicks, et al. Poult Sci. 2021 Mar;100(3):100856. PMC7936154, F1
Pathway figure: Examples of potential miRNA-mediated regulation of metabolic pathways in chickens
